ADGRL3 (latrophilin 3)
Signalling relations curated in SPIKE. Organism: Homo sapiens.

- Member of: Adhesion GPCRs (family)